One subsystem of Haecon_GEMv05, a genome-scale metabolic model of Haemonchus contortus: 68 reactions and 40 genes.

1. sn-Glycerol-3-phosphate:NAD+ 2-oxidoreductase, EC 1.1.1.8
   DHAP + H+ + NADH → NAD+ + sn-glycerol-3-phosphate  (cytosol)
   Genes: V3C99_001494 or V3C99_001557
   Evidence: PMID 16460752, 17045662, 7772607

2. Phosphatidyl-CMP: Glycerophosphate Phosphatidyltransferase, EC 2.7.8.11
   sn-glycerol-3-phosphate + CDP-diacylglycerol-CL pool → CMP + H+ + PGP-CL pool  (cytosol)
   Genes: V3C99_014631
   Evidence: PMID 10799718

3. Phosphatidylglycerol Phosphate Phosphatase (Homo Sapiens), EC 3.1.3.27
   H2O + PGP-CL pool → Pi + PG-CL pool  (cytosol)
   Genes: V3C99_010555
   Evidence: PMID 10799718

4. Cardiolipin Synthase (Homo Sapiens), EC 2.3.1.21
   PG-CL pool + CDP-diacylglycerol-CL pool → CL pool + CMP + H+  (cytosol)
   Genes: V3C99_015308
   Evidence: PMID 10799718

5. sn-Glycerol-3-phosphate:NAD+ 2-oxidoreductase, EC 1.1.1.8
   DHAP + H+ + NADH → NAD+ + sn-glycerol-3-phosphate  (peroxisome)
   Genes: V3C99_001494 or V3C99_001557
   Evidence: PMID 17045662, 7772607

6. acyl-CoA:sn-glycerol-3-phosphate 1-O-acyltransferase, EC 2.3.1.15
   sn-glycerol-3-phosphate + acyl-CoA pool → CoA + 1-acylglycerol-3P pool  (mitochondria)
   Genes: V3C99_017416
   Evidence: PMID 12573444, 17170135, 17389595

7. acyl-CoA:1-acyl-sn-glycerol-3-phosphate 2-O-acyltransferase, EC 2.3.1.51
   1-acylglycerol-3P pool + acyl-CoA pool → CoA + phosphatidate-CL pool  (mitochondria)
   Genes: V3C99_003601 or V3C99_003853 or V3C99_004335 or V3C99_015392 or V3C99_018559
   Evidence: PMID 16620771

8. MAR00581, EC 2.7.7.41
   CTP + H+ + phosphatidate-CL pool → CDP-diacylglycerol-CL pool + PPi  (mitochondria)
   Genes: V3C99_009634
   Evidence: PMID 1330695, 9115637

9. MAR00582, EC 2.7.8.5
   CDP-diacylglycerol-CL pool + sn-glycerol-3-phosphate → CMP + H+ + PGP-CL pool  (mitochondria)
   Genes: V3C99_014631
   Evidence: PMID 10799718, 12531542, 566612

10. MAR00584, EC 3.1.3.27
   H2O + PGP-CL pool → PG-CL pool + Pi  (mitochondria)
   Evidence: PMID 10799718, 12531542, 566612

11. CDP-diacylglycerol:phosphatidylglycerol 3-phosphatidyltransferase, EC 2.7.8.-
   CDP-diacylglycerol-CL pool + PG-CL pool → CL pool + CMP + H+  (mitochondria)
   Genes: V3C99_015308
   Evidence: PMID 10799718, 12531542, 1550861, 566612, 7833797

12. acyl-CoA:1-acyl-sn-glycerol-3-phosphate 2-O-acyltransferase, EC 2.3.1.51
   1-acylglycerol-3P pool + acyl-CoA pool → CoA + phosphatidate-LD-PC pool  (cytosol)
   Genes: V3C99_003601 or V3C99_003853 or V3C99_004335 or V3C99_015392 or V3C99_018559
   Evidence: PMID 16620771

13. 1,2-diacyl-sn-glycerol 3-phosphate phosphohydrolase, EC 3.1.3.4
   H2O + phosphatidate-LD-PC pool → 1,2-diacylglycerol-LD-PC pool + Pi  (cytosol)
   Genes: V3C99_014798
   Evidence: PMID 8403799, 9370313

14. MAR00625, EC 2.7.8.2
   1,2-diacylglycerol-LD-PC pool + CDP-choline → CMP + H+ + PC-LD pool  (cytosol)
   Genes: V3C99_017086
   Evidence: PMID 3029085, 6295501

15. MAR00623, EC 2.7.8.29
   PC-LD pool + serine → choline + PS-LD pool  (cytosol)
   Genes: V3C99_008106
   Evidence: PMID 10718344, 10600531

16. ATP:choline phosphotransferase, EC 2.7.1.32
   ATP + choline → ADP + H+ + phosphocholine  (cytosol)
   Genes: V3C99_007710
   Evidence: PMID 11964179, 1618328, 199433, 9370318

17. CTP:choline-phosphate cytidylyltransferase, EC 2.7.7.15
   CTP + H+ + phosphocholine → CDP-choline + PPi  (cytosol)
   Genes: V3C99_005448
   Evidence: PMID 10480912, 2557076, 8385107, 9593753

18. MAR00468, EC 2.7.8.2
   1,2-diacylglycerol-bile-PC pool + CDP-choline → bile-PC pool + CMP + H+  (cytosol)
   Genes: V3C99_017086
   Evidence: PMID 3029085, 6295501

19. Phsophatidyl-L-serine carboxy-lyase, EC 4.1.1.65
   H+ + PS-LD pool → CO2 + PE-LD pool  (cytosol)
   Genes: V3C99_001984

20. phosphatidylethanolamine 2-acylhydrolase, EC 3.1.1.4
   H2O + PE-LD pool → 1-acyl-PE pool + H+ + fatty acid pool  (cytosol)
   Genes: V3C99_013268 or V3C99_013269 or V3C99_018498

21. Acyl-CoA:1-acyl-sn-glycero-3-phosphoethanolamine O-acyltransferase, EC 2.3.1.23
   1-acyl-PE pool + acyl-CoA pool → CoA + PE-LD pool  (cytosol)
   Genes: V3C99_007516

22. 1-Acyl-sn-glycero-3-phosphoethanolamine aldehydohydrolase, EC 3.1.1.5
   1-acyl-PE pool + H2O → H+ + sn-glycerol-3-PE + fatty acid pool  (cytosol)
   Genes: V3C99_006122 or V3C99_006487 or V3C99_009915 or V3C99_015056

23. sn-Glycero-3-phosphoethanolamine glycerophosphohydrolase, EC 3.1.4.2
   H2O + sn-glycerol-3-PE → ethanolamine + H+ + sn-glycerol-3-phosphate  (cytosol)
   Genes: V3C99_011000 or V3C99_018923

24. ethanolamine ammonia-lyase (acetaldehyde-forming), EC 4.3.1.7
   ethanolamine → acetaldehyde + H+ + NH3  (cytosol)

25. ATP:ethanolamine O-phosphotransferase, EC 2.7.1.82
   ATP + ethanolamine → ADP + ethanolamine-phosphate + H+  (cytosol)
   Genes: V3C99_007710
   Evidence: PMID 216713, 9370318

26. CTP:ethanolamine-phosphate cytidylyltransferase, EC 2.7.7.14
   CTP + ethanolamine-phosphate + H+ → CDP-ethanolamine + PPi  (cytosol)
   Genes: V3C99_017156
   Evidence: PMID 8385107

27. CDPethanolamine:1,2-diacylglycerol ethanolaminephosphotransferase, EC 2.7.8.1
   1,2-diacylglycerol-LD-PE pool + CDP-ethanolamine → CMP + H+ + PE-LD pool  (cytosol)
   Genes: V3C99_003914 or V3C99_017086
   Evidence: PMID 17132865

28. CDPethanolamine:1,2-diacylglycerol ethanolaminephosphotransferase, EC 2.7.8.1
   1,2-diacylglycerol-LD-PS pool + CDP-ethanolamine → CMP + H+ + PE-PS-LD pool  (cytosol)
   Genes: V3C99_003914 or V3C99_017086
   Evidence: PMID 17132865

29. Phsophatidyl-L-serine carboxy-lyase, EC 4.1.1.65
   CO2 + PE-PS-LD pool → H+ + PS-LD pool  (cytosol)
   Genes: V3C99_001984
   Evidence: PMID 15052332, 6859873, 9211308

30. MAR07597
   alkyl-glycerone-3-phosphate + 2 H+ + NADPH + fatty acid pool → 2-acyl-1-alkyl-sn-glycero-3-phosphate + H2O + NADP+  (cytosol)

31. phosphatidylcholine 2-acylhydrolase, EC 3.1.1.4
   H2O + PC-LD pool → 2-lysolecithin pool + H+ + fatty acid pool  (cytosol)
   Genes: V3C99_013268 or V3C99_013269 or V3C99_018498
   Evidence: PMID 11275266, 14744027, 7356635

32. Acyl-CoA:1-acyl-sn-glycero-3-phosphocholine O-acyltransferase, EC 2.3.1.23
   2-lysolecithin pool + acyl-CoA pool → CoA + PC-LD pool  (cytosol)
   Genes: V3C99_007516

33. 1-Acyl-sn-glycero-3-phosphocholine acylhydrolase, EC 3.1.1.5
   2-lysolecithin pool + H2O → H+ + sn-glycerol-3-PC + fatty acid pool  (cytosol)
   Genes: V3C99_006122 or V3C99_006487 or V3C99_009915 or V3C99_015056

34. sn-Glycero-3-phosphocholine glycerophosphohydrolase, EC 3.1.4.2
   H2O + sn-glycerol-3-PC → choline + H+ + sn-glycerol-3-phosphate  (cytosol)
   Genes: V3C99_011000 or V3C99_018923

35. sn-Glycero-3-phosphocholine cholinephosphohydrolase, EC 3.1.4.38
   H2O + sn-glycerol-3-PC → glycerol + H+ + phosphocholine  (cytosol)
   Genes: V3C99_017451

36. Glycerophosphocholine Phosphodiesterase, EC 3.1.4.2
   H2O + sn-glycerol-3-PC → choline + H+ + Glycerol 2-Phosphate  (cytosol)
   Genes: V3C99_011000 or V3C99_018923
   Evidence: PMID 182119, 3829393

37. acyl-CoA:1-acyl-sn-glycerol-3-phosphate 2-O-acyltransferase, EC 2.3.1.51
   1-acylglycerol-3P pool + acyl-CoA pool → CoA + phosphatidate-LD-PE pool  (cytosol)
   Genes: V3C99_003601 or V3C99_003853 or V3C99_004335 or V3C99_015392 or V3C99_018559
   Evidence: PMID 16620771

38. 1,2-diacyl-sn-glycerol 3-phosphate phosphohydrolase, EC 3.1.3.4
   H2O + phosphatidate-LD-PE pool → 1,2-diacylglycerol-LD-PE pool + Pi  (cytosol)
   Genes: V3C99_014798
   Evidence: PMID 8403799, 9370313

39. acyl-CoA:1-acyl-sn-glycerol-3-phosphate 2-O-acyltransferase, EC 2.3.1.51
   1-acylglycerol-3P pool + acyl-CoA pool → CoA + phosphatidate-LD-PS pool  (cytosol)
   Genes: V3C99_003601 or V3C99_003853 or V3C99_004335 or V3C99_015392 or V3C99_018559
   Evidence: PMID 16620771

40. 1,2-diacyl-sn-glycerol 3-phosphate phosphohydrolase, EC 3.1.3.4
   H2O + phosphatidate-LD-PS pool → 1,2-diacylglycerol-LD-PS pool + Pi  (cytosol)
   Genes: V3C99_014798
   Evidence: PMID 8403799, 9370313

41. acyl-CoA:1-acyl-sn-glycerol-3-phosphate 2-O-acyltransferase, EC 2.3.1.51
   1-acylglycerol-3P pool + acyl-CoA pool → CoA + phosphatidate-LD-PI pool  (cytosol)
   Genes: V3C99_003601 or V3C99_003853 or V3C99_004335 or V3C99_015392 or V3C99_018559
   Evidence: PMID 16620771

42. 1,2-diacyl-sn-glycerol 3-phosphate phosphohydrolase, EC 3.1.3.4
   H2O + phosphatidate-LD-PI pool → 1,2-diacylglycerol-LD-PI pool + Pi  (cytosol)
   Genes: V3C99_014798
   Evidence: PMID 8403799, 9370313

43. Phosphatidate Cytidylyltransferase, EC 2.7.7.41
   CTP + H+ + phosphatidate-LD-PI pool → CDP-diacylglycerol-LD-PI pool + PPi  (cytosol)
   Genes: V3C99_009634
   Evidence: PMID 1330695, 9370329

44. CDP-diacylglycerol:myo-inositol 3-phosphatidyltransferase, EC 2.7.8.11
   CDP-diacylglycerol-LD-PI pool + inositol → CMP + H+ + PI pool  (cytosol)
   Genes: V3C99_011227
   Evidence: PMID 9370331

45. acyl-CoA:1-acyl-sn-glycerol-3-phosphate 2-O-acyltransferase, EC 2.3.1.51
   1-acylglycerol-3P pool + acyl-CoA pool → CoA + phosphatidate-LD-SM pool  (cytosol)
   Genes: V3C99_003601 or V3C99_003853 or V3C99_004335 or V3C99_015392 or V3C99_018559
   Evidence: PMID 16620771

46. 1,2-diacyl-sn-glycerol 3-phosphate phosphohydrolase, EC 3.1.3.4
   H2O + phosphatidate-LD-SM pool → 1,2-diacylglycerol-LD-SM pool + Pi  (cytosol)
   Genes: V3C99_014798
   Evidence: PMID 8403799, 9370313

47. acyl-CoA:1-acyl-sn-glycerol-3-phosphate 2-O-acyltransferase, EC 2.3.1.51
   1-acylglycerol-3P-bile-PC pool + acyl-CoA-bile-PC pool → CoA + phosphatidate-bile-PC pool  (cytosol)
   Genes: V3C99_003601 or V3C99_003853 or V3C99_004335 or V3C99_015392 or V3C99_018559
   Evidence: PMID 16620771

48. 1,2-diacyl-sn-glycerol 3-phosphate phosphohydrolase, EC 3.1.3.4
   H2O + phosphatidate-bile-PC pool → 1,2-diacylglycerol-bile-PC pool + Pi  (cytosol)
   Genes: V3C99_014798
   Evidence: PMID 15258914, 17463059

49. CDP-diacylglycerol:myo-inositol 3-phosphatidyltransferase, EC 2.7.8.11
   CDP-diacylglycerol-LD-PI pool + inositol → CMP + H+ + PI pool  (endoplasmic reticulum)
   Genes: V3C99_011227
   Evidence: PMID 9370331

50. MAR07591, EC 1.1.1.2
   NADP+ + 1-acylglycerol-3P pool ⇌ acylglycerone-phosphate + H+ + NADPH  (cytosol)
   Genes: V3C99_000626 or V3C99_006736 or V3C99_007720
   Evidence: PMID 7669785

51. 1-Acyl-glycerone-3-phosphate:long-chain-alcohol O-3-phospho-2-oxopropanyltransferase, EC 2.5.1.26
   acylglycerone-phosphate + Hydroxy Alkyl Chain → alkyl-glycerone-3-phosphate + H+ + fatty acid pool  (peroxisome)
   Genes: V3C99_000194

52. plasmanylethanolamine,ferrocytochrome b5:oxygen oxidoreductase (plasmenylethanolamine-forming), EC 1.14.99.19
   1-alkyl-2-acylglycerophosphoethanolamine + H+ + NADPH + O2 → 2 H2O + NADP+ + O-1-alk-1-enyl-2-acyl-sn-glycero-3-phosphoethanolamine  (cytosol)

53. 1-Alkyl-2-acetyl-sn-glycero-3-phosphocholine acetohydrolase, EC 3.1.1.47
   2-acetyl-1-alkyl-sn-glycero-3-phosphocholine + H2O → 1-organyl-2-lyso-sn-glycero-3-phosphocholine + acetate + H+  (cytosol)
   Genes: V3C99_002224 or V3C99_015056 or V3C99_015300

54. 1-Alkyl-2-acetyl-sn-glycero-3-phosphocholine acetohydrolase, EC 3.1.1.47
   2-acetyl-1-alkyl-sn-glycero-3-phosphocholine + H2O → 1-organyl-2-lyso-sn-glycero-3-phosphocholine + acetate + H+  (extracellular)
   Genes: V3C99_015300

55. ATP:glycerone phosphotransferase, EC 2.7.1.29
   ATP + glycerone → ADP + DHAP + H+  (extracellular)
   Genes: V3C99_015149

56. 1-Alkyl-2-acetyl-sn-glycero-3-phosphocholine acetohydrolase, EC 3.1.1.47
   2-acetyl-1-alkyl-sn-glycero-3-phosphocholine + H2O → 1-alkyl-2-lysoglycerol-3-phosphocholine + acetate + H+  (cytosol)
   Genes: V3C99_002224 or V3C99_015056 or V3C99_015300

57. MAR03824, EC 1.14.14.1
   1-alkyl-2-lysoglycerol-3-phosphocholine + H2O → choline + H+ + 1-Alkyl-Sn-Glycerol 3-Phosphate  (cytosol)

58. MAR03382
   acetyl-CoA + 1-Alkyl-Sn-Glycerol 3-Phosphate ⇌ CoA + 1-Alkyl-2-Acetyl-Sn-Glycerol 3-Phosphate  (cytosol)

59. Alkylacetylglycerophosphatase, EC 3.1.3.59
   H2O + 1-Alkyl-2-Acetyl-Sn-Glycerol 3-Phosphate ⇌ 1-alkyl-2-acetyl-sn-glycerol + Pi  (cytosol)
   Evidence: PMID 8786821

60. 1-Alkyl-2-acetyl-sn-glycero-3-phosphocholine acetohydrolase, EC 3.1.1.47
   2-acetyl-1-alkyl-sn-glycero-3-phosphocholine + H2O → 1-alkyl-2-lysoglycerol-3-phosphocholine + acetate + H+  (extracellular)
   Genes: V3C99_015300

61. MAR08522
   1-radyl-2-acyl-sn-glycero-3-phosphocholine + H2O → 1-alkyl-2-lysoglycerol-3-phosphocholine + H+ + fatty acid pool  (cytosol)

62. Alkaline Phosphatase, EC 3.1.3.1
   DHAP + H2O → Pi + glycerone  (cytosol)
   Genes: V3C99_008215
   Evidence: PMID 3042787

63. Phosphatidate Cytidylyltransferase, EC 2.7.7.41
   CTP + H+ + phosphatidate-LD-PI pool → PPi + CDP-diacylglycerol-LD-PI pool  (mitochondria)
   Genes: V3C99_009634

64. Phosphatidylserine Decarboxylase, EC 4.1.1.65
   H+ + PS-LD pool → CO2 + PE-LD pool  (mitochondria)
   Genes: V3C99_001984
   Evidence: PMID 15052331, 9370338

65. Alcohol Dehydrogenase (NADP+), EC 1.1.1.2
   H+ + NADPH + 1-Acylglycerone 3-Phosphate → NADP+ + Lysophosphatidic Acid  (cytosol)
   Genes: V3C99_000626 or V3C99_006736 or V3C99_007720
   Evidence: PMID 7669785

66. Alcohol Dehydrogenase (NADP+), EC 1.1.1.2
   alkyl-glycerone-3-phosphate + H+ + NADPH → NADP+ + 1-Alkyl-Sn-Glycerol 3-Phosphate  (cytosol)
   Genes: V3C99_000626 or V3C99_006736 or V3C99_007720
   Evidence: PMID 3615425

67. Secretion of VLDL
   Very Low Density Lipoprotein [cytosol] → Very Low Density Lipoprotein [extracellular]
   Evidence: PMID 12624568
   Note: ISBN:9781904798323;ISBN:9781282335806

68. Secretion of Chylomicron
   Chylomicron Lipoprotein [cytosol] → Chylomicron Lipoprotein [extracellular]
   Evidence: PMID 12624568
   Note: ISBN:9781904798323;ISBN:9781282335806

Subsystem: Glycerophospholipid metabolism